Organism: Arabidopsis thaliana
Source: AraCyc 15.0

Reaction steps:
1. a CDP-diacylglycerol + L-serine => CMP + a 3-O-sn-phosphatidyl-L-serine + H+ (EC 2.7.8.8; location: nuclear lumen, endoplasmic reticulum lumen, cytosol)
   enzyme: CDP-diacylglycerol-serine O-phosphatidyltransferase, encoded by AT1G15110.2; evidence: computational, experimental, PMID 21554450
2. an L-1-phosphatidylethanolamine + L-serine <=> a 3-O-sn-phosphatidyl-L-serine + ethanolamine (EC 2.7.8.29)
   no enzyme is linked to this step in the database
3. a CDP-diacylglycerol + myo-inositol => a 1-phosphatidyl-1D-myo-inositol + CMP + H+ (EC 2.7.8.11)
   enzyme: CDP-diacylglycerol-inositol 3-phosphatidyltransferase, encoded by AT4G38570.1, AT1G64400.1, AT4G23850.1, AT4G11030.1; evidence: computational
   enzyme: CDP-diacylglycerol:myo-inositol phosphatidyltransferase, encoded by AtPIS1 (AT1G68000.1); evidence: experimental, PMID 10411624. Note: The enzyme activity is dependent on the presence of Mn2+ or Mg2+.

Genes (6): PSS1, PIS2, LACS3, LACS4, PIS1, AT4G11030

This is the pathway superpathway of phospholipid biosynthesis II (plants)

Identifier: PHOSLIPSYN2-PWY
Synonyms: phosphoglyceride biosynthesis
Pathway class: Phospholipid Biosynthesis
Evidence: author statement

Summary:
Phospholipids are the major structural components of biological membranes. Some phospholipids (i.e. phosphatidylinositol) also serve as important lipid-signaling molecules. In plants, phospholipids predominate extra-chloroplast membranes including the plasma membrane, mitochondria membrane, endoplasmic reticulum, and microsomal membrane, with phosphatidylcholine and phosphatidylethanolamine being the major constituents. On the other hand, glycolipids predominate chloroplast envolope and thylakoid membranes. Phosphatidylglycerol is the only phospholipid found in chloroplast thylakoids, and is critical for the structural and functional integrity of the thylakoid membranes. 

Phospholipids are mostly synthesized in the endoplasmic reticulum membrane. Once synthesized, they are transported to other phospholipid containing membranes. However, genetic and biochemical evidence has demonstrated that phosphatidylglycerol can be synthesized in the plastids [PMID 16774646]. In addition, mitochondria also contain enzymes for phospholipid synthesis, thus we cannot rule out the possibility that phospholipids can be synthesized there.
